LPS lipid A biosynthesis in Bifidobacterium adolescentis (strain ATCC 15703 / DSM 20083 / NCTC 11814 / E194a)

Class: Bacterial outer membrane biogenesis

Member: Bifunctional protein GlmU, gene glmU (BAD_0871), UniProt A1A1R9, EC 2.7.7.23, 2.3.1.157
  alpha-D-glucosamine 1-phosphate + acetyl-CoA = N-acetyl-alpha-D-glucosamine 1-phosphate + CoA + H(+) [RHEA:13725]
  N-acetyl-alpha-D-glucosamine 1-phosphate + UTP + H(+) = UDP-N-acetyl-alpha-D-glucosamine + diphosphate [RHEA:13509]
  Cofactors: Mg(2+)
  Location: Cytoplasm
  Evidence for the pathway: by sequence model
